POM121 (POM121 membrane glycoprotein)
Signalling relations curated in SPIKE. Organism: Homo sapiens.

Member of: Nuclear Pore Complex (NPC) (complex)
Upstream: MYC activates (+) POM121 by transcription regulation. MYC putative target genes [Zeller 2006, PMID 17093053]
Interacts with: NAA10 (Y2H) [PMID 16189514]; ATXN1 (IP) [PMID 16713569]; GYG1 (IP) [PMID 16189514, 16713569]; CERT1 (IP) [PMID 16189514, 16713569]; RBPMS (IP) [PMID 16189514, 16713569]; NFKBIA (IP) [PMID 16189514, 16713569]; AGR2 (IP) [PMID 16189514, 16713569]; KPNA3 (IP) [PMID 16713569]; CEP55 (IP) [PMID 16189514, 16713569]; GOLGA2 (IP) [PMID 16189514, 16713569]; APC (Y2H) [PMID 20936779]; LPXN (IP) [PMID 16189514, 16713569]; TRIM23 (IP) [PMID 16189514, 16713569]; GFAP (IP) [PMID 16189514, 16713569]; TEX11 (IP) [PMID 16189514, 16713569]; TRIP6 (IP) [PMID 16189514, 16713569]; AP2B1 (IP) [PMID 16189514, 16713569]